Adenosylcobalamin biosynthesis in Escherichia coli (strain K12)

Class: Cofactor biosynthesis

Sub-pathway: adenosylcobalamin from cob(II)yrinate a,c-diamide
Step 2 of 7: Corrinoid adenosyltransferase, gene btuR (b1270), UniProt P0A9H5, EC 2.5.1.17
  2 cob(II)yrinate a,c diamide + reduced [electron-transfer flavoprotein] + 2 ATP = 2 adenosylcob(III)yrinate a,c-diamide + 2 triphosphate + oxidized [electron-transfer flavoprotein] + 3 H(+) [RHEA:11528]
  2 cob(II)alamin + reduced [electron-transfer flavoprotein] + 2 ATP = 2 adenosylcob(III)alamin + 2 triphosphate + oxidized [electron-transfer flavoprotein] + 3 H(+) [RHEA:28671]
  Location: Cytoplasm
Step 5 of 7: Bifunctional adenosylcobalamin biosynthesis protein CobU, gene cobU (b1993), UniProt P0AE76, EC 2.7.1.156, 2.7.7.62
  adenosylcob(III)inamide + GTP = adenosylcob(III)inamide phosphate + GDP + H(+) [RHEA:15765]
  adenosylcob(III)inamide + ATP = adenosylcob(III)inamide phosphate + ADP + H(+) [RHEA:15769]
  adenosylcob(III)inamide phosphate + GTP + H(+) = adenosylcob(III)inamide-GDP + diphosphate [RHEA:22712]
  Function: Catalyzes ATP-dependent phosphorylation of adenosylcobinamide and addition of GMP to adenosylcobinamide phosphate.
Step 6 of 7: Bifunctional adenosylcobalamin biosynthesis protein CobU, gene cobU (b1993), UniProt P0AE76, EC 2.7.1.156, 2.7.7.62
  adenosylcob(III)inamide + GTP = adenosylcob(III)inamide phosphate + GDP + H(+) [RHEA:15765]
  adenosylcob(III)inamide + ATP = adenosylcob(III)inamide phosphate + ADP + H(+) [RHEA:15769]
  adenosylcob(III)inamide phosphate + GTP + H(+) = adenosylcob(III)inamide-GDP + diphosphate [RHEA:22712]
Step 7 of 7: Adenosylcobinamide-GDP ribazoletransferase, gene cobS (b1992), UniProt P36561, EC 2.7.8.26
  alpha-ribazole + adenosylcob(III)inamide-GDP = adenosylcob(III)alamin + GMP + H(+) [RHEA:16049]
  alpha-ribazole 5'-phosphate + adenosylcob(III)inamide-GDP = adenosylcob(III)alamin 5'-phosphate + GMP + H(+) [RHEA:23560]
  Cofactors: Mg(2+)
  Location: Cell inner membrane; Multi-pass membrane protein
  Function: Joins adenosylcobinamide-GDP and alpha-ribazole to generate adenosylcobalamin (Ado-cobalamin). Also synthesizes adenosylcobalamin 5'-phosphate from adenosylcobinamide-GDP and alpha-ribazole 5'-phosphate (By similarity).

Sub-pathway: precorrin-2 from uroporphyrinogen III
Step 1 of 1: Siroheme synthase, gene cysG (b3368), UniProt P0AEA8, EC 2.1.1.107, 1.3.1.76, 4.99.1.4
  uroporphyrinogen III + 2 S-adenosyl-L-methionine = precorrin-2 + 2 S-adenosyl-L-homocysteine + H(+) [RHEA:32459] PMID:2407234, PMID:8573073, PMID:9461500
  precorrin-2 + NAD(+) = sirohydrochlorin + NADH + 2 H(+) [RHEA:15613] PMID:8243665, PMID:9461500
  siroheme + 2 H(+) = sirohydrochlorin + Fe(2+) [RHEA:24360] PMID:8243665, PMID:9461500
  Evidence for the pathway: curator inference (PMID:2407234)

Sub-pathway: sirohydrochlorin from precorrin-2
Step 1 of 1: Siroheme synthase, gene cysG (b3368), UniProt P0AEA8, EC 2.1.1.107, 1.3.1.76, 4.99.1.4
  uroporphyrinogen III + 2 S-adenosyl-L-methionine = precorrin-2 + 2 S-adenosyl-L-homocysteine + H(+) [RHEA:32459] PMID:2407234, PMID:8573073, PMID:9461500
  precorrin-2 + NAD(+) = sirohydrochlorin + NADH + 2 H(+) [RHEA:15613] PMID:8243665, PMID:9461500
  siroheme + 2 H(+) = sirohydrochlorin + Fe(2+) [RHEA:24360] PMID:8243665, PMID:9461500
  Evidence for the pathway: curator inference (PMID:8243665)
